Data on one enzyme class from the literature (BRENDA) (part 9 of 10)
Reaction: (S)-malate + NADP+ = pyruvate + CO2 + NADPH
Substrates and products in Mangifera indica: (S)-malate + NADP+ -> pyruvate + CO2 + NADPH [Dubery 1981]
Cofactors in Mangifera indica: NADP+ (cofactor) [Dubery 1981]
Metals and ions in Mangifera indica: Mg2+ (Mg2+ and Mn2+ stabilize two structurally distinct forms of the enzyme which vary in catalytic and regulatory properties) [Dubery 1981]; Mn2+ (Mg2+ and Mn2+ stabilize two structurally distinct forms of the enzyme which vary in catalytic and regulatory properties) [Dubery 1981]; Mn2+ (at pH 7.1, Km: 0.0143) [Dubery 1981]
KM in Mangifera indica: 0.016 mM for NADP+ [Dubery 1981]; 0.666 mM for L-malate (at 1.0 mM Mn2+) [Dubery 1981]; 1.08 mM for L-malate (at 5.0 mM Mn2+) [Dubery 1981]
Specific activity in Mangifera indica: 7910 µmol/min/mg [Dubery 1981]
Source tissue in Mangifera indica: fruit [Dubery 1981]
Subunits in Mangifera indica: tetramer (4 * 64900, SDS-PAGE) [Dubery 1981]
Molecular weight in Mangifera indica: 64900 Da (4 * 64900, SDS-PAGE) [Dubery 1981]; 258000 Da (gel filtration) [Dubery 1981]
pH optimum in Mangifera indica: 6.8 (MES-NaOH buffer) [Dubery 1981]; 7 (TES-NaOH buffer) [Dubery 1981]; 7.1 (Tris-HCl buffer) [Dubery 1981]; 7.5 (TES-NaOH buffer) [Dubery 1981]
Natural substrates and products in Flaveria trinervia: regulation and physiological roles of the isozymes [Lai 2002]; (S)-malate + NADP+ -> pyruvate + CO2 + NADPH [Nakamura 2013]
Substrates and products in Flaveria trinervia: (S)-malate + NADP+ -> pyruvate + CO2 + NADPH [Lai 2002]
Cofactors in Flaveria trinervia: NADP+ (specific for) [Lai 2002]; NADP+ [Nakamura 2013]
Localisation in Flaveria trinervia: chloroplast (both isozymes) [Lai 2002]; chloroplast [Nakamura 2013]
Source tissue in Flaveria trinervia: cotyledon [Lai 2002]; leaf (developing, expression pattern of the isozymes) [Lai 2002]; seedling [Lai 2002]
Variants in Flaveria trinervia: construction of transgenic seedlings of Flaveria bidentis, expressing heterologous constructs beasring parts of isozymes ChlME1 and ChlME2 from Flaveria trinervia and Flaveria pringlei [Lai 2002]
Cloning in Flaveria trinervia: 3'-UTR region, cloning, sequencing, and analysis [Lai 2002]
Natural substrates and products in Capsicum annuum: (S)-malate + NADP+ <=> pyruvate + CO2 + NADPH + H+ [Munoz-Vargas 2020]; pyruvate + CO2 + NADPH + H+ <=> (S)-malate + NADP+ [Munoz-Vargas 2020]
Substrates and products in Capsicum annuum: (S)-malate + NADP+ -> pyruvate + CO2 + NADPH [Mateos 2009]
Cofactors in Capsicum annuum: NADP+ [Mateos 2009]
Inhibitors (-) in Capsicum annuum: Diethylamine NONOate (35% inhibition at 5 mM) [Munoz-Vargas 2020]; peroxynitrite does not affect the enzyme even at a high concentration of 5 mM 3-morpholinosydnonimine [Munoz-Vargas 2020]; Na2S (the enzyme activity is inhibited by up to 29-32% using 2 and 5 mM Na2S as H2S donor) [Munoz-Vargas 2020]; S-nitrosocysteine (35% inhibition at 5 mM) [Munoz-Vargas 2020]
Function in Capsicum annuum: physiological function (the enzyme plays an important role in maintaining the supply of NADPH during pepper fruit ripening) [Munoz-Vargas 2020]
Expression in Capsicum annuum: up-regulated (enzyme activity increases 1.5fold during fruit ripening) [Munoz-Vargas 2020]
Source tissue in Capsicum annuum: fruit [Mateos 2009, Munoz-Vargas 2020]
pI in Capsicum annuum: 5.5 (isoelectric focusing) [Mateos 2009]
Natural substrates and products in Streptomyces coelicolor: (S)-malate + NADP+ <=> pyruvate + CO2 + NADPH [Rodriguez 2012]
Cofactors in Streptomyces coelicolor: NADP+ (dependent on) [Rodriguez 2012]; NADPH [Rodriguez 2012]
Metals and ions in Streptomyces coelicolor: Mg2+ (activates) [Rodriguez 2012]
KM in Streptomyces coelicolor: 0.107 mM for NADP+ (pH 8.0, 30°C, recombinant enzyme) [Rodriguez 2012]; 6.4 mM for (S)-malate (pH 8.0, 30°C, recombinant enzyme) [Rodriguez 2012]; 18.1 mM for pyruvate (pH 8.0, 30°C, recombinant enzyme) [Rodriguez 2012]
Function in Streptomyces coelicolor: malfunction (the double Sco2951 Sco5261 mutant, deficient in ME-NAD, EC 1.1.1.39, and ME-NADP activity, display a strong reduction in the production of the polyketide antibiotic actinorhodin. Additionally, the Sco2951/Sco5261 mutant shows a decrease in stored triacylglcerides during exponential growth) [Rodriguez 2012]; physiological function (the enzyme plays a role in antibiotic and triacylglycerol production, e.g. production of the polyketide antibiotic actinorhodin, overview) [Rodriguez 2012]
pH optimum in Streptomyces coelicolor: 8 (assay at) [Rodriguez 2012]
Temperature optimum in Streptomyces coelicolor: 30 °C (assay at) [Rodriguez 2012]
Cloning in Streptomyces coelicolor: gene Sco5261, DNA and amino acid sequence determination and analysis, phylogenetic analysis, recombinant expressionin Escherichia coli strain BL21(DE3) [Rodriguez 2012]
Natural substrates and products in Cunninghamella bainieri: (S)-malate + NADP+ <=> pyruvate + CO2 + NADPH [Liang 2015]
Cofactors in Cunninghamella bainieri: NADP+ [Liang 2015]; NADPH [Liang 2015]
Metals and ions in Cunninghamella bainieri: Fe2+ (activates) [Liang 2015]; Mg2+ (dependent on) [Liang 2015]; a divalent metal ion is required as cofactor for the reaction [Liang 2015]; Zn2+ (activates) [Liang 2015]
Function in Cunninghamella bainieri: malfunction (the decrease of malic enzyme activity is consistent with the cease of lipid accumulation. Reduction of malic enzyme activity is not due to the downregulation of malic enzyme but the feedback repression after nitrogen starvation. Malic enzyme activity recovered by adding ammonium tartrate even at a high cyclohexamide concentration) [Liang 2015]; metabolism (the enzyme is involved in the transhydrogenase cycle, overview. In view of NADPH as the requisite reducing power in lipid production, the stability of malic enzyme is therefore crucial and malic enzyme activity is significant in the regulation of lipid accumulation) [Liang 2015]; physiological function (malic enzyme (ME) is a key enzyme regulating the lipid accumulation process in oleaginous microorganisms. It catalyzes the oxidative decarboxylation of L-malate to pyruvate and CO2 with concomitant reduction of NADP+ to NADPH, supplying the reducing power for fatty acid biosynthesis. The extent of lipid accumulation in some fungi is identified to be controlled by ME acting as the sole source of NADPH. Unique role of malic enzyme to provide NADPH for fatty acid synthesis as well as fatty acid desaturation. Activity of isoform E is intensely associated with the profiles and the level of lipid biosynthesis in N-limitation condition, while isoform D is reduced as lipid is produced. With ammonium tartrate as nitrogen source, activity of isoform D is pronounced, while isoform E is very low. Isoform E is the crucial regulator of lipid accumulation in strain 2A1) [Liang 2015]
Expression in Cunninghamella bainieri: up-regulated (ammonium tartrate as nitrogen source induces isozyme D) [Liang 2015]
Localisation in Cunninghamella bainieri: cytosol [Liang 2015]
Cloning in Cunninghamella bainieri: sequence comparisons [Liang 2015]
Substrates and products in Pseudomonas aeruginosa: (S)-malate + NADP+ <=> pyruvate + CO2 + NADPH [Eyzaguirre 1973]; pyruvate + CO2 + NADPH <=> L-malate + NADP+ [Eyzaguirre 1973]
Cofactors in Pseudomonas aeruginosa: NADP+ [Eyzaguirre 1973]
Metals and ions in Pseudomonas aeruginosa: K+ (activates) [Eyzaguirre 1973]; K+ (Km: 0.7 mM) [Eyzaguirre 1973]; Mg2+ (divalent metal ion required, Mn2+ is more effective than Mg2+, Km: 0.34 mM) [Eyzaguirre 1973]; Mn2+ (Km: 0.004 mM) [Eyzaguirre 1973]; Mn2+ (divalent metal ion required, Mn2+ is more effective than Mg2+) [Eyzaguirre 1973]
Activators (+) in Pseudomonas aeruginosa: NH4+ (activates) [Eyzaguirre 1973]
KM in Pseudomonas aeruginosa: 0.07 mM for NADP+ [Eyzaguirre 1973]; 2.7 mM for (S)-malate [Eyzaguirre 1973]
Molecular weight in Pseudomonas aeruginosa: 68000 Da (gel filtration) [Eyzaguirre 1973]; 90000 Da (sucrose density gradient centrifugation) [Eyzaguirre 1973]
Natural substrates and products in Flaveria pringlei: regulation and physiological roles of the isozymes [Lai 2002]
Substrates and products in Flaveria pringlei: (S)-malate + NADP+ -> pyruvate + CO2 + NADPH [Lai 2002]
Cofactors in Flaveria pringlei: NADP+ (specific for) [Lai 2002]
Localisation in Flaveria pringlei: chloroplast (both isozymes) [Lai 2002]
Source tissue in Flaveria pringlei: cotyledon [Lai 2002]; leaf (developing, expression pattern of the isozymes) [Lai 2002]; seedling [Lai 2002]
Variants in Flaveria pringlei: construction of transgenic seedlings of Flaveria bidentis, expressing heterologous constructs bearing parts of isozymes ChlME1 and ChlME2 from Flaveria trinervia and Flaveria pringlei [Lai 2002]; construction of transgenic seedlings of Flaveria bidentis, expressing heterologous constructs beasring parts of isozymes ChlME1 and ChlME2 from Flaveria trinervia and Flaveria pringlei [Lai 2002]
Natural substrates and products in Mus musculus: (S)-malate + NADP+ -> pyruvate + CO2 + NADPH [Liu 2016]; (S)-malate + NADP+ <=> pyruvate + CO2 + NADPH [Liu 2016]
Cofactors in Mus musculus: NADP+ [Liu 2016]; NADPH [Liu 2016]
Function in Mus musculus: metabolism (during adipocyte differentiation, there is coordinate upregulation of ATP citrate lyase and cytosolic malic enzyme (ME1), which together with cytosolic malate dehydrogenase and at the expense of 1 ATP molecule, can convert citrate and NADH into acetyl-CoA, NADPH and pyruvate) [Liu 2016]; tracing carbon flux through malic enzyme, overview [Liu 2016]; physiological function (significance of malic enzyme in fat synthesis. Malic enzyme is the main NADPH source in normoxic 3T3-L1 adipocytes, with total NADPH production more than double that from the oxidative pentose phosphate pathway) [Liu 2016]
Localisation in Mus musculus: cytosol [Liu 2016]
Source tissue in Mus musculus: 3T3-L1 cell [Liu 2016]; adipose tissue [Liu 2016]; preadipocyte [Liu 2016]
Natural substrates and products in Rhodococcus opacus: (S)-malate + NADP+ <=> pyruvate + CO2 + NADPH + H+ [Hernandez 2019]; pyruvate + CO2 + NADPH + H+ <=> (S)-malate + NADP+ [Hernandez 2019]
Substrates and products in Rhodococcus opacus: no activity with NAD+ [Hernandez 2019]
Cofactors in Rhodococcus opacus: NADP+ (the enzyme prefers NADP+ as a coenzyme) [Hernandez 2019]
Metals and ions in Rhodococcus opacus: Mg2+ (10 mM used in assay conditions) [Hernandez 2019]
Inhibitors (-) in Rhodococcus opacus: sesamol [Hernandez 2019]
Specific activity in Rhodococcus opacus: 0.059 µmol/min/mg (in the presence of 1.0 g/l ammonium chloride, at pH 7.5 and 30°C) [Hernandez 2019]; 0.1343 µmol/min/mg (in the absence of ammonium chloride, at pH 7.5 and 30°C) [Hernandez 2019]; 0.1533 µmol/min/mg (in the presence of 0.1 g/l ammonium chloride, at pH 7.5 and 30°C) [Hernandez 2019]
Expression in Rhodococcus opacus: up-regulated (total enzyme activity increases by 2.6fold during cultivation under nitrogen-limiting conditions) [Hernandez 2019]
Localisation in Rhodococcus opacus: cytosol [Hernandez 2019]
Natural substrates and products in Haloxylon persicum: (S)-malate + NADP+ -> pyruvate + CO2 + NADPH (enzyme plays a specialized role in bundle sheath chloroplasts, where it provides CO2 for fixation by EC 4.1.1.39) [Drincovich 2001]
Substrates and products in Haloxylon persicum: (S)-malate + NADP+ -> pyruvate + CO2 + NADPH [Drincovich 2001]
Cofactors in Haloxylon persicum: NADP+ (cofactor) [Drincovich 2001]
Metals and ions in Haloxylon persicum: Mg2+ (Km: 0.011-3.5 mM) [Drincovich 2001]
Inhibitors (-) in Haloxylon persicum: malate (inhibition at pH 7.0) [Drincovich 2001]
KM in Haloxylon persicum: 0.00315 mM for NADP+ [Drincovich 2001]; 0.08 mM for L-malate [Drincovich 2001]
Localisation in Haloxylon persicum: plastid [Drincovich 2001]
Source tissue in Haloxylon persicum: bundle sheath [Drincovich 2001]
Subunits in Haloxylon persicum: x * 67000, SDS-PAGE [Drincovich 2001]
Molecular weight in Haloxylon persicum: 67000 Da (x * 67000, SDS-PAGE) [Drincovich 2001]
pH optimum in Haloxylon persicum: 8.2 [Drincovich 2001]
Natural substrates and products in Aspergillus niger: the enzyme is a supplier of reducing power in form of reduced NADPH for lipid biosynthesis [Jernejc 2002]
Cofactors in Aspergillus niger: NADP+ [Jernejc 2002]
Metals and ions in Aspergillus niger: Mg2+ (Mn2+ or Mg2+ required) [Jernejc 2002]; Mn2+ (Mn2+ or Mg2+ required) [Jernejc 2002]
Inhibitors (-) in Aspergillus niger: Cu2+ (complete inhibition at 0.1 mM, competitive to Mg2+ and Mn2+, enzyme inhibition leads to reduced lipid biosynthesis and accumulation of citric acid, quantitative overview) [Jernejc 2002]; Fe2+ [Jernejc 2002]; Zn2+ [Jernejc 2002]
Ki in Aspergillus niger: 0.01 mM for Cu2+ (pH 7.4, 30°C, with Mg2+) [Jernejc 2002]; 0.045 mM for Cu2+ (pH 7.4, 30°C, with Mn2+) [Jernejc 2002]
pH optimum in Aspergillus niger: 7.4 (assay at) [Jernejc 2002]
Temperature optimum in Aspergillus niger: 30 °C (assay at) [Jernejc 2002]
Natural substrates and products in Flaveria angustifolia: regulation and physiological roles of the isozymes [Lai 2002]
Substrates and products in Flaveria angustifolia: (S)-malate + NADP+ -> pyruvate + CO2 + NADPH [Lai 2002]
Cofactors in Flaveria angustifolia: NADP+ (specific for) [Lai 2002]
Localisation in Flaveria angustifolia: chloroplast (both isozymes) [Lai 2002]
Source tissue in Flaveria angustifolia: cotyledon [Lai 2002]; leaf [Lai 2002]; seedling [Lai 2002]
Cloning in Flaveria angustifolia: 3'-UTR region, cloning, sequencing, and analysis [Lai 2002]
Natural substrates and products in Flaveria linearis: regulation and physiological roles of the isozymes [Lai 2002]
Substrates and products in Flaveria linearis: (S)-malate + NADP+ -> pyruvate + CO2 + NADPH [Lai 2002]
Cofactors in Flaveria linearis: NADP+ (specific for) [Lai 2002]
Localisation in Flaveria linearis: chloroplast (both isozymes) [Lai 2002]
Source tissue in Flaveria linearis: cotyledon [Lai 2002]; leaf [Lai 2002]; seedling [Lai 2002]
Cloning in Flaveria linearis: 3'-UTR region, cloning, sequencing, and analysis [Lai 2002]
Natural substrates and products in Rhodococcus fascians: (S)-malate + NADP+ <=> pyruvate + CO2 + NADPH + H+ [Hernandez 2019]; pyruvate + CO2 + NADPH + H+ <=> (S)-malate + NADP+ [Hernandez 2019]
Substrates and products in Rhodococcus fascians: no activity with NAD+ [Hernandez 2019]
Cofactors in Rhodococcus fascians: NADP+ (the enzyme prefers NADP+ as a coenzyme) [Hernandez 2019]
Metals and ions in Rhodococcus fascians: Mg2+ (10 mM used in assay conditions) [Hernandez 2019]
Inhibitors (-) in Rhodococcus fascians: sesamol [Hernandez 2019]
Specific activity in Rhodococcus fascians: 0.0019 µmol/min/mg (in the presence of 0.1 g/l ammonium chloride, at pH 7.5 and 30°C) [Hernandez 2019]; 0.0021 µmol/min/mg (in the presence of 1.0 g/l ammonium chloride, at pH 7.5 and 30°C) [Hernandez 2019]; 0.0023 µmol/min/mg (in the absence of ammonium chloride, at pH 7.5 and 30°C) [Hernandez 2019]
Localisation in Rhodococcus fascians: cytosol [Hernandez 2019]
Natural substrates and products in Amaranthus viridis: (S)-malate + NADP+ <=> pyruvate + CO2 + NADPH + H+ [Sarkar 2020]; pyruvate + CO2 + NADPH + H+ <=> (S)-malate + NADP+ [Sarkar 2020]
Metals and ions in Amaranthus viridis: Mg2+ (10 mM used in assay conditions) [Sarkar 2020]
Activators (+) in Amaranthus viridis: citrate (the enzyme activity is enhanced by 1.4fold with 2 mM citrate under light compared to darkness) [Sarkar 2020]; succinate (the enzyme activity is enhanced by 1.43fold with 2 mM succinate under light compared to darkness) [Sarkar 2020]
Inhibitors (-) in Amaranthus viridis: oxalate [Sarkar 2020]; pyruvate [Sarkar 2020]
Expression in Amaranthus viridis: up-regulated (the enzyme activity is induced under light) [Sarkar 2020]
Source tissue in Amaranthus viridis: leaf [Sarkar 2020]
Natural substrates and products in Flaveria brownii: regulation and physiological roles of the isozymes [Lai 2002]
Substrates and products in Flaveria brownii: (S)-malate + NADP+ -> pyruvate + CO2 + NADPH [Lai 2002]
Cofactors in Flaveria brownii: NADP+ (specific for) [Lai 2002]
Localisation in Flaveria brownii: chloroplast (both isozymes) [Lai 2002]
Source tissue in Flaveria brownii: cotyledon [Lai 2002]; leaf [Lai 2002]; seedling [Lai 2002]
Natural substrates and products in Flaveria robusta: regulation and physiological roles of the isozymes [Lai 2002]
Substrates and products in Flaveria robusta: (S)-malate + NADP+ -> pyruvate + CO2 + NADPH [Lai 2002]
Cofactors in Flaveria robusta: NADP+ (specific for) [Lai 2002]
Localisation in Flaveria robusta: chloroplast (both isozymes) [Lai 2002]
Source tissue in Flaveria robusta: cotyledon [Lai 2002]; leaf [Lai 2002]; seedling [Lai 2002]
Natural substrates and products in Rhodotorula toruloides: (S)-malate + NADP+ <=> pyruvate + CO2 + NADPH [Liang 2015]
Cofactors in Rhodotorula toruloides: NADP+ [Liang 2015]; NADPH [Liang 2015]
Metals and ions in Rhodotorula toruloides: a divalent metal ion is required as cofactor for the reaction [Liang 2015]
Function in Rhodotorula toruloides: evolution (the enzyme belongs to the malic superfamily and the NAD_bind_amino_acid_DH superfamily which is a member of the Rossmann fold superfamily) [Liang 2015]; metabolism (the enzyme is involved in the transhydrogenase cycle, overview. In view of NADPH as the requisite reducing power in lipid production, the stability of malic enzyme is therefore crucial and malic enzyme activity is significant in the regulation of lipid accumulation. The enzyme serves as the sole source of NADPH for fatty acid biosynthesis) [Liang 2015]; physiological function (malic enzyme (ME) is a key enzyme regulating the lipid accumulation process in oleaginous microorganisms. It catalyzes the oxidative decarboxylation of L-malate to pyruvate and CO2 with concomitant reduction of NADP+ to NADPH, supplying the reducing power for fatty acid biosynthesis. The extent of lipid accumulation in some fungi is identified to be controlled by ME acting as the sole source of NADPH. Unique role of malic enzyme to provide NADPH for fatty acid synthesis as well as fatty acid desaturation. The final governance over the malic enzyme activity is supposed to be the supply of its substrate) [Liang 2015]
Localisation in Rhodotorula toruloides: cytosol [Liang 2015]
Cloning in Rhodotorula toruloides: sequence comparisons [Liang 2015]
Substrates and products in Egeria densa: (S)-malate + NADP+ -> pyruvate + CO2 + NADPH [Drincovich 2001]
Cofactors in Egeria densa: NADP+ (cofactor) [Drincovich 2001]
Metals and ions in Egeria densa: Mg2+ (Km: 0.00146 mM) [Drincovich 2001]
Inhibitors (-) in Egeria densa: malate (no inhibition at pH 7.0) [Drincovich 2001]
KM in Egeria densa: 0.0472 mM for NADP+ [Drincovich 2001]; 4.5 mM for L-malate [Drincovich 2001]
Source tissue in Egeria densa: leaf [Drincovich 2001]
Subunits in Egeria densa: x * 72000, SDS-PAGE [Drincovich 2001]
Molecular weight in Egeria densa: 72000 Da (x * 72000, SDS-PAGE) [Drincovich 2001]
pH optimum in Egeria densa: 7.3 [Drincovich 2001]
Substrates and products in Mesembryanthemum crystallinum: (S)-malate + NADP+ -> pyruvate + CO2 + NADPH [Drincovich 2001]
Cofactors in Mesembryanthemum crystallinum: NADP+ (cofactor) [Drincovich 2001]
Metals and ions in Mesembryanthemum crystallinum: Mg2+ [Drincovich 2001]
Inhibitors (-) in Mesembryanthemum crystallinum: malate (no inhibition at pH 7.0) [Drincovich 2001]
KM in Mesembryanthemum crystallinum: 0.0099 mM for NADP+ [Drincovich 2001]; 0.35 mM for L-malate [Drincovich 2001]
Localisation in Mesembryanthemum crystallinum: cytosol [Drincovich 2001]
Subunits in Mesembryanthemum crystallinum: x * 64000, SDS-PAGE [Drincovich 2001]
Molecular weight in Mesembryanthemum crystallinum: 64000 Da (x * 64000, SDS-PAGE) [Drincovich 2001]
pH optimum in Mesembryanthemum crystallinum: 7.2 [Drincovich 2001]
Natural substrates and products in Auxenochlorella pyrenoidosa: (S)-malate + NADP+ <=> pyruvate + CO2 + NADPH [Xue 2016]
Cofactors in Auxenochlorella pyrenoidosa: NADP+ [Xue 2016]; NADPH [Xue 2016]
Function in Auxenochlorella pyrenoidosa: fatty acid composition analysis of wild-type and mutant overexpressing strains, overview [Xue 2016]; physiological function (pivotal role of malic enzyme in enhancing oil accumulation in green microalga Chlorella pyrenoidosa. The enzyme promte fatty acid biosynthesis) [Xue 2016]
Variants in Auxenochlorella pyrenoidosa: recombinant enzyme overexpression in Chlorella pyrenoidosa for enhanced lipid production, method, overview [Xue 2016]
Cloning in Auxenochlorella pyrenoidosa: sequence comparisons, recombinant enzyme overexpression in Chlorella pyrenoidosa [Xue 2016]
Application in Auxenochlorella pyrenoidosa: biotechnology (malic enzyme is a pivotal regulator in lipid accumulation in green microalga Chlorella pyrenoidosa, and presents a breakthrough of generating ideal algal strains for algal nutrition and biofuels) [Xue 2016]
Natural substrates and products in Glycine max: (S)-malate + NADP+ <=> pyruvate + CO2 + NADPH + H+ [Zhou 2017]; pyruvate + CO2 + NADPH + H+ <=> (S)-malate + NADP+ [Zhou 2017]
Function in Glycine max: physiological function (isoform ME1 contributes to increased internal malate and citrate concentrations and their external efflux to confer higher aluminium resistance) [Zhou 2017]
Expression in Glycine max: up-regulated (aluminium treatment (0.03 mM AlCl3) induces higher enzyme activities and isoform ME1 expression levels in cultivar Jiyu 70 than in Jiyu 62 within 24 h) [Zhou 2017]
Localisation in Glycine max: cytosol [Zhou 2017]
Source tissue in Glycine max: hairy root [Zhou 2017]; root [Zhou 2017]
Cofactors in Cucumis sativus: NADPH [Hyskova 2017]
Expression in Cucumis sativus: down-regulated (immediately following application of hypoosmotic stress, the activity of the enzyme in leaves decreases compared to plants grown in soil. After 3 days, a defense response appears in the form of substantially (2.8fold) increased specific activities in hypoosmotically stressed leaves) [Hyskova 2017]; up-regulated (immediately following application of hypoosmotic stress, the activity of the enzyme in leaves decreases compared to plants grown in soil. After 3 days, a defense response appears in the form of substantially (2.8fold) increased specific activities in hypoosmotically stressed leaves) [Hyskova 2017]; up-regulated (plants exposed to salt stress for three days exhibit significantly (2fold) increased specific activity in leaves compared to non-stressed controls grown in soil) [Hyskova 2017]
Source tissue in Cucumis sativus: leaf [Hyskova 2017]; root [Hyskova 2017]
pH optimum in Cucumis sativus: 7.8 (assay at) [Hyskova 2017]
Temperature optimum in Cucumis sativus: 20 °C (assay at) [Hyskova 2017]
Substrates and products in Anas platyrhynchos: (S)-malate + NADP+ -> pyruvate + CO2 + NADPH [Hsu 1992]
Cofactors in Anas platyrhynchos: NADP+ (cofactor) [Hsu 1992]
KM in Anas platyrhynchos: 0.0046 mM for NADP+ [Hsu 1992]; 0.073 mM for L-malate [Hsu 1992]
kcat in Anas platyrhynchos: 160 s-1 for L-malate [Hsu 1992]
Source tissue in Anas platyrhynchos: liver [Hsu 1992]
Variants in Anas platyrhynchos: C99S (turnover number decreases 3fold and Km for malate increases 4fold) [Hsu 1992]; R70Q (kinetic parameters are similar except for a slightly lower turnover number and higher Km for L-malate) [Hsu 1992]
Cloning in Anas platyrhynchos: expression in Escherichia coli TH-2 cells as a fusion protein including a 15-residue N-terminal leader from beta-galactosidase coded by the lacZ gene [Hsu 1992]

Enzyme: EC 1.1.1.40: malate dehydrogenase (oxaloacetate-decarboxylating) (NADP+).
Protein in Mangifera indica: studied in [Dubery 1981]
Protein in Flaveria trinervia: MOD1 (P22178) (MOD1 (P22178): isozyme ChlME1, nuclear encoded, 3'-untranslated region; C4 species, 2 isozymes ChlME1 and ChlME2; MOD1 (P22178): isozyme ChlME2, nuclear encoded, 3'-untranslated region; C4 species, 2 isozymes ChlME1 and ChlME2) [Lai 2002]; studied in [Nakamura 2013]
Names used in Flaveria trinervia: ChlME1 [Lai 2002]; ChlME2 [Lai 2002]; NADP-malic enzyme [Lai 2002, Nakamura 2013]; NADP-ME [Lai 2002, Nakamura 2013]
Protein in Capsicum annuum: cultivars Vergasa and Biela [Mateos 2009]; cultivar Melchor [Munoz-Vargas 2020]
Names used in Capsicum annuum: NADP-malic enzyme [Mateos 2009, Munoz-Vargas 2020]; NADP-ME [Mateos 2009, Munoz-Vargas 2020]
Protein in Streptomyces coelicolor: SCO5261 (Q9F3K4) (gene Sco5261) [Rodriguez 2012]
Names used in Streptomyces coelicolor: malic enzyme-NADP [Rodriguez 2012]; ME-NADP [Rodriguez 2012]
Protein in Cunninghamella bainieri: studied in [Liang 2015]
Names used in Cunninghamella bainieri: malic enzyme [Liang 2015]
Protein in Pseudomonas aeruginosa: studied in [Eyzaguirre 1973]
Protein in Flaveria pringlei: MODA (P36444) (isozyme ChlME1, nuclear encoded, 3'-untranslated region; C3 species, 2 isozymes ChlME1 and ChlME2; MODA (P36444): isozyme ChlME1-2, nuclear encoded, 3'-untranslated region; C3 species, 2 isozymes ChlME1 and ChlME2; MODA (P36444): isozyme ChlME2, nuclear encoded, 3'-untranslated region; C3 species, 2 isozymes ChlME1 and ChlME2; MODA (P36444): isozyme ChlME2-2, nuclear encoded, 3'-untranslated region; C3 species, 2 isozymes ChlME1 and ChlME2; MODA (P36444): isozyme ChlME2-3, nuclear encoded, 3'-untranslated region; C3 species, 2 isozymes ChlME1 and ChlME2) [Lai 2002]
Names used in Flaveria pringlei: ChlME1 [Lai 2002]; ChlME2 [Lai 2002]; NADP-malic enzyme [Lai 2002]; NADP-ME [Lai 2002]
Protein in Mus musculus: Me1 (P06801) [Liu 2016]
Names used in Mus musculus: malic enzyme [Liu 2016]; ME1 [Liu 2016]
Protein in Rhodococcus opacus: studied in [Hernandez 2019]
Names used in Rhodococcus opacus: NADP+-dependent malic enzyme [Hernandez 2019]; NADP+-ME [Hernandez 2019]
Protein in Haloxylon persicum: studied in [Drincovich 2001]
Protein in Aspergillus niger: studied in [Jernejc 2002]
Names used in Aspergillus niger: malic enzyme [Jernejc 2002]
Protein in Flaveria angustifolia: ChlMe2 (Q8SAT4) (ChlMe2 (Q8SAT4): isozyme ChlME1, nuclear encoded, 3'-untranslated region; C3-C4 species, 2 isozymes ChlME1 and ChlME2; ChlMe2 (Q8SAT4): isozyme ChlME2, nuclear encoded, 3'-untranslated region; C3-C4 species, 2 isozymes ChlME1 and ChlME2) [Lai 2002]
Names used in Flaveria angustifolia: ChlME1 [Lai 2002]; ChlME2 [Lai 2002]; NADP-malic enzyme [Lai 2002]; NADP-ME [Lai 2002]
Protein in Flaveria linearis: P93139 (isozyme ChlME2, nuclear encoded, 3'-untranslated region; C3-C4 species, 2 isozymes ChlME1 and ChlME2; P93139: isozyme ChlME1, nuclear encoded, 3'-untranslated region; C3-C4 species, 2 isozymes ChlME1 and ChlME2) [Lai 2002]
Names used in Flaveria linearis: ChlME1 [Lai 2002]; ChlME2 [Lai 2002]; NADP-malic enzyme [Lai 2002]; NADP-ME [Lai 2002]
Protein in Rhodococcus fascians: studied in [Hernandez 2019]
Names used in Rhodococcus fascians: NADP+-dependent malic enzyme [Hernandez 2019]; NADP+-ME [Hernandez 2019]
Protein in Amaranthus viridis: studied in [Sarkar 2020]
Names used in Amaranthus viridis: NADP-malic enzyme [Sarkar 2020]; NADP-ME [Sarkar 2020]; nicotinamide adenine dinucleotide phosphate-malic enzyme [Sarkar 2020]
Protein in Flaveria brownii: Q93ZK8 (isozyme ChlME2, nuclear encoded, 3'-untranslated region; C3-C4 species, 2 isozymes ChlME1 and ChlME2; isozyme ChlME2-2, nuclear encoded, 3'-untranslated region; C3-C4 species, 2 isozymes ChlME1 and ChlME2; isozyme ChlME2-3, nuclear encoded, 3'-untranslated region; C3-C4 species, 2 isozymes ChlME1 and ChlME2; Q93ZK8: isozyme ChlME1, nuclear encoded, 3'-untranslated region; C3-C4 species, 2 isozymes ChlME1 and ChlME2) [Lai 2002]
Names used in Flaveria brownii: ChlME1 [Lai 2002]; ChlME2 [Lai 2002]; NADP-malic enzyme [Lai 2002]; NADP-ME [Lai 2002]
Protein in Flaveria robusta: ChlMe2-2 (Q8SAT3) (isozyme ChlME1, nuclear encoded, 3'-untranslated region; C3 species, 2 isozymes ChlME1 and ChlME2; isozyme ChlME1-2, nuclear encoded, 3'-untranslated region; C3 species, 2 isozymes ChlME1 and ChlME2; ChlMe2-2 (Q8SAT3): isozyme ChlME2, nuclear encoded, 3'-untranslated region; C3 species, 2 isozymes ChlME1 and ChlME2; ChlMe2-2 (Q8SAT3): isozyme ChlME2-2, nuclear encoded, 3'-untranslated region; C3 species, 2 isozymes ChlME1 and ChlME2; ChlMe2-2 (Q8SAT3): isozyme ChlME2-3, nuclear encoded, 3'-untranslated region; C3 species, 2 isozymes ChlME1 and ChlME2) [Lai 2002]
Names used in Flaveria robusta: ChlME1 [Lai 2002]; ChlME2 [Lai 2002]; NADP-malic enzyme [Lai 2002]; NADP-ME [Lai 2002]
Protein in Rhodotorula toruloides: RHTO_03795 (M7WHN9) [Liang 2015]
Names used in Rhodotorula toruloides: malic enzyme [Liang 2015]; NADP-ME [Liang 2015]
Protein in Egeria densa: studied in [Drincovich 2001]
Protein in Mesembryanthemum crystallinum: studied in [Drincovich 2001]
Protein in Auxenochlorella pyrenoidosa: studied in [Xue 2016]
Names used in Auxenochlorella pyrenoidosa: malic enzyme [Xue 2016]; NADP-malic enzyme [Xue 2016]
Protein in Glycine max: cultivars Jiyu 70 and Jiyu 62 [Zhou 2017]
Names used in Glycine max: ME1 (isoform) [Zhou 2017]; NADP-dependent malic enzyme [Zhou 2017]; NADP-malic enzyme [Zhou 2017]
Protein in Cucumis sativus: studied in [Hyskova 2017]
Names used in Cucumis sativus: NADP-dependent malic enzyme [Hyskova 2017]; NADP-ME [Hyskova 2017]
Protein in Anas platyrhynchos: studied in [Hsu 1992]

References:
[Eyzaguirre 1973] Eyzaguirre, J.; Cornwell, E.; Borie, G.; Ramirez, B. Two malic enzymes in Pseudomonas aeruginosa (1973), J. Bacteriol., 116, 215-221.
[Hsu 1992] Hsu, R.Y.; Glynias, M.J.; Satterlee, J.; Feeney, R.; Clarke, A.R.; Emery, D.C.; Roe, B.A.; Wilson, R.K.; Goodridge, A.G.; Holbrook, J.J. Duck liver 'malic' enzyme. Expression in Escherichia coli and characterization of the wild-type enzyme and site-directed mutants (1992), Biochem. J., 284, 869-876.
[Drincovich 2001] Drincovich, M.F.; Casati, P.; Andreo, C.S. NADP-malic enzyme from plants: a ubiquitous enzyme involved in different metabolic pathways (2001), FEBS Lett., 490, 1-6.
[Dubery 1981] Dubery, I.A.; Schabort, J.C. Purification and characterization of the NADP-linked malate dehydrogenase (decarboxylating) from Magnifera indica (1981), Biochim. Biophys. Acta, 662, 102-110.
[Jernejc 2002] Jernejc, K.; Legisa, M. The influence of metal ions on malic enzyme activity and lipid synthesis in Aspergillus niger (2002), FEMS Microbiol. Lett., 217, 185-190.
[Lai 2002] Lai, L.B.; Wang, L.; Nelson, T.M. Distinct but conserved functions for two chloroplastic NADP-malic enzyme isoforms in C3 and C4 Flaveria species (2002), Plant Physiol., 128, 125-139.
[Mateos 2009] Mateos, R.M.; Bonilla-Valverde, D.; del Rio, L.A.; Palma, J.M.; Corpas, F.J. NADP-dehydrogenases from pepper fruits: effect of maturation (2009), Physiol. Plant., 135, 130-139.
[Rodriguez 2012] Rodriguez, E.; Navone, L.; Casati, P.; Gramajo, H. Impact of malic enzymes on antibiotic and triacylglycerol production in Streptomyces coelicolor (2012), Appl. Environ. Microbiol., 78, 4571-4579.
[Xue 2016] Xue, J.; Wang, L.; Zhang, L.; Balamurugan, S.; Li, D.; Zeng, H.; Yang, W.; Liu, J.; Li, H. The pivotal role of malic enzyme in enhancing oil accumulation in green microalga Chlorella pyrenoidosa (2016), Microb. Cell Fact., 15, 120.
[Liu 2016] Liu, L.; Shah, S.; Fan, J.; Park, J.O.; Wellen, K.E.; Rabinowitz, J.D. Malic enzyme tracers reveal hypoxia-induced switch in adipocyte NADPH pathway usage (2016), Nat. Chem. Biol., 12, 345-352.
[Nakamura 2013] Nakamura, N.; Iwano, M.; Havaux, M.; Yokota, A.; Munekage, Y.N. Promotion of cyclic electron transport around photosystem I during the evolution of NADP-malic enzyme-type C4 photosynthesis in the genus Flaveria (2013), New Phytol., 199, 832-842.
[Liang 2015] Liang, Y.; Jiang, J. Characterization of malic enzyme and the regulation of its activity and metabolic engineering on lipid production (2015), RSC Adv., 5, 45558-45570.
[Zhou 2017] Zhou, Y.; Yang, Z.; Xu, Y.; Sun, H.; Sun, Z.; Lin, B.; Sun, W.; You, J. Soybean NADP-malic enzyme functions in malate and citrate metabolism and contributes to their efflux under Al stress (2017), Front. Plant Sci., 8, 2246 .
[Hyskova 2017] Hyskova, V.; Pliskova, V.; Cerveny, V.; Ryslava, H. NADP-dependent enzymes are involved in response to salt and hypoosmotic stress in cucumber plants (2017), Gen. Physiol. Biophys., 36, 247-258 .
[Hernandez 2019] Hernandez, M.A.; Alvarez, H.M. Increasing lipid production using an NADP+-dependent malic enzyme from Rhodococcus jostii (2019), Microbiology, 165, 4-14 .
[Munoz-Vargas 2020] Munoz-Vargas, M.A.; Gonzalez-Gordo, S.; Palma, J.M.; Corpas, F.J. Inhibition of NADP-malic enzyme activity by H2S and NO in sweet pepper (Capsicum annuum L.) fruits (2020), Physiol. Plant., 168, 278-288 .
[Sarkar 2020] Sarkar, B.; De, A.; Saha, I.; Ghosh, A.; Dolui, D.; Adak, M. Modalities of NADP-malic enzyme activities under light and darkness indicate its regulation with reference to C4 weed (2020), Plant Sci. Today, 7, 607-615 .